EC 3.6.1.56, 2-hydroxy-dATP diphosphatase (SABIO-RK enzyme)
Other names: oxidized purine nucleoside triphosphatase; (2'-deoxy) ribonucleoside 5'-triphosphate pyrophosphohydrolase
Class: Hydrolases > Acting on acid anhydrides > In phosphorous-containing anhydrides

Reactions measured:
- H2O + 8-oxo-dGTP <-> Diphosphate + 8-oxo-dGMP
- H2O + 2-hydroxy-dATP <-> Diphosphate + 2-hydroxy-dAMP
- H2O + 8-hydroxy-dGTP <-> Diphosphate + 8-hydroxy-dGMP
- H2O + 8-hydroxy-dATP <-> Diphosphate + 8-hydroxy-dAMP
- H2O + dGTP <-> dGMP + Diphosphate